MNXR170349: acetyl-CoA carboxytransferase

Reaction: N(6)-biotinyl-L-lysyl-[protein] + malonyl-CoA = N(6)-carboxybiotinyl-L-lysyl-[protein] + acetyl-CoA
Not balanced or not checked.
Compounds:
- N(6)-biotinyl-L-lysyl-[protein] (MNXM1090155; rheaG:10505)
- malonyl-CoA (MNXM1106093; chebi:57384), C24H33N7O19P3S, charge -5, SMILES CC(C)(COP(=O)([O-])OP(=O)([O-])OC[C@H]1O[C@@H](N2C=NC3=C2N=CN=C3N)[C@H](O)[C@@H]1OP(=O)([O-])[O-])[C@@H](O)C(=O)NCCC(=O)NCCSC(=O)CC(=O)[O-]
- N(6)-carboxybiotinyl-L-lysyl-[protein] (MNXM1090156; rheaG:10506)
- acetyl-CoA (MNXM1104266; chebi:57288), C23H34N7O17P3S, charge -4, SMILES CC(=O)SCCNC(=O)CCNC(=O)[C@H](O)C(C)(C)COP(=O)([O-])OP(=O)([O-])OC[C@H]1O[C@@H](N2C=NC3=C2N=CN=C3N)[C@H](O)[C@@H]1OP(=O)([O-])[O-]
EC numbers: 2.1.3.15 (acetyl-CoA carboxytransferase)

The same reaction in each source database:
- Rhea 54728: N(6)-carboxybiotinyl-L-lysyl-[protein] + acetyl-CoA = N(6)-biotinyl-L-lysyl-[protein] + malonyl-CoA
